Organism: Homo sapiens
Assembly: Homotrimer

Components:
- COL18A1 (Collagen alpha-1(XVIII) chain, UniProt P39060), 3 copies

Reactome: R-HSA-2192647, R-HSA-2152295, R-HSA-2470904
PDB structures: 1BNL
Evidence: physical interaction evidence used in manual assertion (ECO:0000353); intact:EBI-981519
References: PMID 1916105, PMID 17876790

Complex: Collagen type XVIII trimer
Complex Portal accession: CPX-1759
Also called: Type XVIII collagen

Component of basement membranes (BMs) with the structural properties of both a collagen and a proteoglycan. Appears to play a major role in determining retinal structure as well as in the closure of the neural tube.Proteolytic cleavage within its C-terminal domain releases a fragment, endostatin, which has been reported to have anti-angiogenesis effects.

Properties: Triple-helices consisting of about 1000 amino acids per chain forming a coiled coil structure. Each polypeptide forms a left-handed helix in which every third residue, glycine, comes into the centre of the superhelix.

Gene Ontology: extracellular matrix structural constituent (GO:0005201); zinc ion binding (GO:0008270); collagen type XVIII trimer (GO:0030938)